lysine--tRNA ligase
Rhea reaction RHEA:20792 (part 2 of 2)

- Mycobacterium tuberculosis (strain F11): lysX, Lysylphosphatidylglycerol biosynthesis bifunctional protein LysX (A5WMW1)
- Mycobacterium tuberculosis (strain KZN 1435 / MDR): lysX, Lysylphosphatidylglycerol biosynthesis bifunctional protein LysX (C6DS31)
- Mycobacterium ulcerans (strain Agy99): lysX, Lysylphosphatidylglycerol biosynthesis bifunctional protein LysX (A0PP57)
- Mycobacteroides abscessus (strain ATCC 19977 / DSM 44196 / CCUG 20993 / CIP 104536 / JCM 13569 / NCTC 13031 / TMC 1543 / L948) (Mycobacterium abscessus): lysX, Lysylphosphatidylglycerol biosynthesis bifunctional protein LysX (B1MAX9)
- Mycolicibacterium gilvum (strain PYR-GCK) (Mycobacterium gilvum (strain PYR-GCK)): lysS, Lysine--tRNA ligase (A4T5M9; by sequence model); lysX, Lysylphosphatidylglycerol biosynthesis bifunctional protein LysX (A4T9U2)
- Mycolicibacterium paratuberculosis (strain ATCC BAA-968 / K-10) (Mycobacterium paratuberculosis): lysX, Lysylphosphatidylglycerol biosynthesis bifunctional protein LysX (Q740J9)
- Mycolicibacterium smegmatis (strain ATCC 700084 / mc(2)155) (Mycobacterium smegmatis): lysX, Lysylphosphatidylglycerol biosynthesis bifunctional protein LysX (A0QYV1)
- Mycolicibacterium vanbaalenii (strain DSM 7251 / JCM 13017 / BCRC 16820 / KCTC 9966 / NRRL B-24157 / PYR-1) (Mycobacterium vanbaalenii): lysX, Lysylphosphatidylglycerol biosynthesis bifunctional protein LysX (A1TAC7)
- Mycoplasma capricolum subsp. capricolum (strain California kid / ATCC 27343 / NCTC 10154): lysS, Lysine--tRNA ligase (Q2SR35; by sequence model)
- Mycoplasma mobile (strain ATCC 43663 / 163K / NCTC 11711) (Mesomycoplasma mobile): lysS, Lysine--tRNA ligase (Q6KIP6; by sequence model)
- Mycoplasma mycoides subsp. mycoides SC (strain CCUG 32753 / NCTC 10114 / PG1): lysS, Lysine--tRNA ligase (Q6MUG2; by sequence model)
- Mycoplasmoides gallisepticum (strain R(low / passage 15 / clone 2)) (Mycoplasma gallisepticum): lysS, Lysine--tRNA ligase (Q7NC34; by sequence model)
- Mycoplasmoides genitalium (strain ATCC 33530 / DSM 19775 / NCTC 10195 / G37) (Mycoplasma genitalium): lysS, Lysine--tRNA ligase (P47382)
- Mycoplasmoides pneumoniae (strain ATCC 29342 / M129 / Subtype 1) (Mycoplasma pneumoniae): lysS, Lysine--tRNA ligase (P75500)
- Mycoplasmopsis fermentans (strain ATCC 19989 / NBRC 14854 / NCTC 10117 / PG18) (Mycoplasma fermentans): lysS, Lysine--tRNA ligase (Q49158)
- Mycoplasmopsis pulmonis (strain UAB CTIP) (Mycoplasma pulmonis): lysS2, Lysine--tRNA ligase 2 (Q98QG4; by sequence model); lysS1, Lysine--tRNA ligase 1 (Q98QH1; by sequence model)
- Mycoplasmopsis synoviae (strain 53) (Mycoplasma synoviae): lysS, Lysine--tRNA ligase (Q4A5F3; by sequence model)
- Natronomonas pharaonis (strain ATCC 35678 / DSM 2160 / CIP 103997 / JCM 8858 / NBRC 14720 / NCIMB 2260 / Gabara) (Halobacterium pharaonis): lysS, Lysine--tRNA ligase (Q3IRL7; by sequence model)
- Neisseria gonorrhoeae (strain ATCC 700825 / FA 1090): lysS, Lysine--tRNA ligase (Q5F6U2; by sequence model)
- Neisseria gonorrhoeae (strain NCCP11945): lysS, Lysine--tRNA ligase (B4RP57; by sequence model)
- Neisseria meningitidis serogroup A / serotype 4A (strain DSM 15465 / Z2491): lysS, Lysine--tRNA ligase (Q9JTT7; by sequence model)
- Neisseria meningitidis serogroup B (strain ATCC BAA-335 / MC58): lysS, Lysine--tRNA ligase (Q9JYU6; by sequence model)
- Neisseria meningitidis serogroup C / serotype 2a (strain ATCC 700532 / DSM 15464 / FAM18): lysS, Lysine--tRNA ligase (A1KUN1; by sequence model)
- Nitrosomonas europaea (strain ATCC 19718 / CIP 103999 / KCTC 2705 / NBRC 14298): lysS, Lysine--tRNA ligase (Q82SH1; by sequence model)
- Nocardia farcinica (strain IFM 10152): lysX, Lysylphosphatidylglycerol biosynthesis bifunctional protein LysX (Q5Z3P6)
- Nostoc punctiforme (strain ATCC 29133 / PCC 73102): lysS, Lysine--tRNA ligase (B2J384; by sequence model)
- Nostoc sp. (strain PCC 7120 / SAG 25.82 / UTEX 2576): lysS, Lysine--tRNA ligase (Q8YPW9; by sequence model)
- Oceanobacillus iheyensis (strain DSM 14371 / CIP 107618 / JCM 11309 / KCTC 3954 / HTE831): lysS, Lysine--tRNA ligase (Q8EU10; by sequence model)
- Onion yellows phytoplasma (strain OY-M): lysS, Lysine--tRNA ligase (Q6YPY6; by sequence model)
- Oryza sativa subsp. japonica (Rice): Os03g0586800, Lysine--tRNA ligase (Q6F2U9)
- Parabacteroides distasonis (strain ATCC 8503 / DSM 20701 / CIP 104284 / JCM 5825 / NCTC 11152): lysS, Lysine--tRNA ligase (A6L8C6; by sequence model)
- Paraburkholderia phymatum (strain DSM 17167 / CIP 108236 / LMG 21445 / STM815) (Burkholderia phymatum): lysS, Lysine--tRNA ligase (B2JIY1; by sequence model)
- Paraburkholderia phytofirmans (strain DSM 17436 / LMG 22146 / PsJN) (Burkholderia phytofirmans): lysS, Lysine--tRNA ligase (B2SXV7; by sequence model)
- Paraburkholderia xenovorans (strain LB400): lysS, Lysine--tRNA ligase (Q13WZ5; by sequence model)
- Parasynechococcus marenigrum (strain WH8102): lysS, Lysine--tRNA ligase (Q7U9X5; by sequence model)
- Pasteurella multocida (strain Pm70): lysS, Lysine--tRNA ligase (P57822)
- Pectobacterium atrosepticum (strain SCRI 1043 / ATCC BAA-672) (Erwinia carotovora subsp. atroseptica): lysS, Lysine--tRNA ligase (Q6D945; by sequence model)
- Pectobacterium carotovorum subsp. carotovorum (strain PC1): lysS, Lysine--tRNA ligase (C6D8Z6; by sequence model)
- Pediococcus pentosaceus (strain ATCC 25745 / CCUG 21536 / LMG 10740 / 183-1w): lysS, Lysine--tRNA ligase (Q03E09; by sequence model)
- Pelodictyon phaeoclathratiforme (strain DSM 5477 / BU-1): lysS, Lysine--tRNA ligase (B4SB22; by sequence model)
- Pelotomaculum thermopropionicum (strain DSM 13744 / JCM 10971 / SI): lysS, Lysine--tRNA ligase (A5D5Q4; by sequence model)
- Phocaeicola vulgatus (strain ATCC 8482 / DSM 1447 / JCM 5826 / CCUG 4940 / NBRC 14291 / NCTC 11154) (Bacteroides vulgatus): lysS, Lysine--tRNA ligase (A6L7P5; by sequence model)
- Photobacterium profundum (strain SS9): lysS, Lysine--tRNA ligase (Q6LUN2; by sequence model)
- Photorhabdus laumondii subsp. laumondii (strain DSM 15139 / CIP 105565 / TT01) (Photorhabdus luminescens subsp. laumondii): lysS, Lysine--tRNA ligase (Q7N1C8; by sequence model)
- Phytoplasma australiense: lysS, Lysine--tRNA ligase (B1VA97; by sequence model)
- Picrophilus torridus (strain ATCC 700027 / DSM 9790 / JCM 10055 / NBRC 100828 / KAW 2/3): lysS, Lysine--tRNA ligase (Q6L1V1; by sequence model)
- Polynucleobacter asymbioticus (strain DSM 18221 / CIP 109841 / QLW-P1DMWA-1) (Polynucleobacter necessarius subsp. asymbioticus): lysS, Lysine--tRNA ligase (A4SYX2; by sequence model)
- Polynucleobacter necessarius subsp. necessarius (strain STIR1): lysS, Lysine--tRNA ligase (B1XTS4; by sequence model)
- Porphyromonas gingivalis (strain ATCC 33277 / DSM 20709 / CIP 103683 / JCM 12257 / NCTC 11834 / 2561): lysS, Lysine--tRNA ligase (B2RJY1; by sequence model)
- Porphyromonas gingivalis (strain ATCC BAA-308 / W83): lysS, Lysine--tRNA ligase (Q7MUV7; by sequence model)
- Prochlorococcus marinus (strain MIT 9211): lysS, Lysine--tRNA ligase (A9BD62; by sequence model)
- Prochlorococcus marinus (strain MIT 9215): lysS, Lysine--tRNA ligase (A8G7C4; by sequence model)
- Prochlorococcus marinus (strain MIT 9301): lysS, Lysine--tRNA ligase (A3PFA8; by sequence model)
- Prochlorococcus marinus (strain MIT 9303): lysS, Lysine--tRNA ligase (A2C629; by sequence model)
- Prochlorococcus marinus (strain MIT 9312): lysS, Lysine--tRNA ligase (Q318C3; by sequence model)
- Prochlorococcus marinus (strain MIT 9313): lysS, Lysine--tRNA ligase (Q7U3A4; by sequence model)
- Prochlorococcus marinus (strain MIT 9515): lysS, Lysine--tRNA ligase (A2BZ03; by sequence model)
- Prochlorococcus marinus (strain SARG / CCMP1375 / SS120): lysS, Lysine--tRNA ligase (Q7V9Q0; by sequence model)
- Prochlorococcus marinus subsp. pastoris (strain CCMP1986 / NIES-2087 / MED4): lysS, Lysine--tRNA ligase (Q7UZP0; by sequence model)
- Proteus mirabilis (strain HI4320): lysS, Lysine--tRNA ligase (B4F0M6; by sequence model)
- Pseudomonas aeruginosa (strain ATCC 15692 / DSM 22644 / CIP 104116 / JCM 14847 / LMG 12228 / 1C / PRS 101 / PAO1): lysS, Lysine--tRNA ligase (Q9HXU0; by sequence model)
- Pseudomonas aeruginosa (strain LESB58): lysS, Lysine--tRNA ligase (B7V0Z5; by sequence model)
- Pseudomonas aeruginosa (strain UCBPP-PA14): lysS, Lysine--tRNA ligase (Q02RH2; by sequence model)
- Pseudomonas entomophila (strain DSM 28517 / CCUG 61470 / CECT 7985 / L48): lysS, Lysine--tRNA ligase (Q1IDW1; by sequence model)
- Pseudomonas fluorescens (strain ATCC BAA-477 / NRRL B-23932 / Pf-5): lysS, Lysine--tRNA ligase (Q4KHL4; by sequence model)
- Pseudomonas fluorescens (strain Pf0-1): lysS, Lysine--tRNA ligase (Q3KHF3; by sequence model)
- Pseudomonas paraeruginosa (strain DSM 24068 / PA7) (Pseudomonas aeruginosa (strain PA7)): lysS, Lysine--tRNA ligase (A6V187; by sequence model)
- Pseudomonas putida (strain ATCC 47054 / DSM 6125 / CFBP 8728 / NCIMB 11950 / KT2440): lysS, Lysine--tRNA ligase (Q88MS3; by sequence model)
- Pseudomonas putida (strain ATCC 700007 / DSM 6899 / JCM 31910 / BCRC 17059 / LMG 24140 / F1): lysS, Lysine--tRNA ligase (A5W890; by sequence model)
- Pseudomonas putida (strain GB-1): lysS, Lysine--tRNA ligase (B0KRL5; by sequence model)
- Pseudomonas putida (strain W619): lysS, Lysine--tRNA ligase (B1JD39; by sequence model)
- Pseudomonas savastanoi pv. phaseolicola (strain 1448A / Race 6) (Pseudomonas syringae pv. phaseolicola (strain 1448A / Race 6)): lysS, Lysine--tRNA ligase (Q48F26; by sequence model)
- Pseudomonas syringae pv. syringae (strain B728a): lysS, Lysine--tRNA ligase (Q4ZWW0; by sequence model)
- Pseudomonas syringae pv. tomato (strain ATCC BAA-871 / DC3000): lysS, Lysine--tRNA ligase (Q886S6; by sequence model)
- Pseudothermotoga lettingae (strain ATCC BAA-301 / DSM 14385 / NBRC 107922 / TMO) (Thermotoga lettingae): lysS, Lysine--tRNA ligase (A8F4K1; by sequence model)
- Psychrobacter arcticus (strain DSM 17307 / VKM B-2377 / 273-4): lysS, Lysine--tRNA ligase (Q4FSV2; by sequence model)
- Psychrobacter cryohalolentis (strain ATCC BAA-1226 / DSM 17306 / VKM B-2378 / K5): lysS, Lysine--tRNA ligase (Q1QAW5; by sequence model)
- Psychrobacter sp. (strain PRwf-1): lysS, Lysine--tRNA ligase (A5WFG0; by sequence model)
- Psychromonas ingrahamii (strain DSM 17664 / CCUG 51855 / 37): lysS, Lysine--tRNA ligase (A1T047; by sequence model)
- Pyrococcus abyssi (strain GE5 / Orsay): lysS, Lysine--tRNA ligase (Q9V270)
- Pyrococcus furiosus (strain ATCC 43587 / DSM 3638 / JCM 8422 / Vc1): lysS, Lysine--tRNA ligase (Q8U4F3)
- Pyrococcus horikoshii (strain ATCC 700860 / DSM 12428 / JCM 9974 / NBRC 100139 / OT-3): lysS, Lysine--tRNA ligase (O57963)
- Ralstonia nicotianae (strain ATCC BAA-1114 / GMI1000) (Ralstonia solanacearum): lysS, Lysine--tRNA ligase (Q8Y0L5; by sequence model)
- Ralstonia pickettii (strain 12J): lysS, Lysine--tRNA ligase (B2U8U9; by sequence model)
- Rhizobium etli (strain ATCC 51251 / DSM 11541 / JCM 21823 / NBRC 15573 / CFN 42): lysS, Lysine--tRNA ligase (Q2K424; by sequence model)
- Rhizobium etli (strain CIAT 652): lysS, Lysine--tRNA ligase (B3Q0S4; by sequence model)
- Rhizobium johnstonii (strain DSM 114642 / LMG 32736 / 3841) (Rhizobium leguminosarum bv. viciae): lysS, Lysine--tRNA ligase (Q1MBK9; by sequence model)
- Rhizobium leguminosarum bv. trifolii (strain WSM2304): lysS, Lysine--tRNA ligase (B5ZQW5; by sequence model)
- Rhizobium meliloti (strain 1021) (Ensifer meliloti) (Sinorhizobium meliloti): lysS, Lysine--tRNA ligase (O87821)
- Rhodococcus erythropolis (strain PR4 / NBRC 100887): lysX, Lysylphosphatidylglycerol biosynthesis bifunctional protein LysX (C0ZL89)
- Rhodococcus jostii (strain RHA1): lysX, Lysylphosphatidylglycerol biosynthesis bifunctional protein LysX (Q0SAA3)
- Rhodococcus opacus (strain B4): lysX, Lysylphosphatidylglycerol biosynthesis bifunctional protein LysX (C1B7Z5)
- Rickettsia africae (strain ESF-5): lysS, Lysine--tRNA ligase (C3PN86; by sequence model)
- Rickettsia akari (strain Hartford): lysS, Lysine--tRNA ligase (A8GN71; by sequence model)
- Rickettsia bellii (strain OSU 85-389): lysS, Lysine--tRNA ligase (A8GVK6; by sequence model)
- Rickettsia bellii (strain RML369-C): lysS, Lysine--tRNA ligase (Q1RI62; by sequence model)
- Rickettsia canadensis (strain McKiel): lysS, Lysine--tRNA ligase (A8EZ69; by sequence model)
- Rickettsia conorii (strain ATCC VR-613 / Malish 7): lysS, Lysine--tRNA ligase (Q92IB5; by sequence model)
- Rickettsia felis (strain ATCC VR-1525 / URRWXCal2) (Rickettsia azadi): lysS, Lysine--tRNA ligase (Q4ULZ0; by sequence model)
- Rickettsia massiliae (strain Mtu5): lysS, Lysine--tRNA ligase (A8F1D8; by sequence model)
- Rickettsia peacockii (strain Rustic): lysS, Lysine--tRNA ligase (C4K2E4; by sequence model)
- Rickettsia prowazekii (strain Madrid E): lysS, Lysine--tRNA ligase (Q9ZDF8)
- Rickettsia rickettsii (strain Iowa): lysS, Lysine--tRNA ligase (B0BX92; by sequence model)
- Rickettsia rickettsii (strain Sheila Smith): lysS, Lysine--tRNA ligase (A8GRT7; by sequence model)
- Rickettsia typhi (strain ATCC VR-144 / Wilmington): lysS, Lysine--tRNA ligase (Q68X04; by sequence model)
- Roseiflexus castenholzii (strain DSM 13941 / HLO8): lysS, Lysine--tRNA ligase (A7NFC6; by sequence model)
- Roseiflexus sp. (strain RS-1): lysS, Lysine--tRNA ligase (A5UPG6; by sequence model)
- Roseobacter denitrificans (strain ATCC 33942 / OCh 114) (Erythrobacter sp. (strain OCh 114)) (Roseobacter denitrificans): lysS, Lysine--tRNA ligase (Q16AV0; by sequence model)
- Ruthia magnifica subsp. Calyptogena magnifica: lysS, Lysine--tRNA ligase (A1AWN8; by sequence model)
- Saccharolobus solfataricus (strain ATCC 35092 / DSM 1617 / JCM 11322 / P2) (Sulfolobus solfataricus): lysS, Lysine--tRNA ligase (P95970)
- Saccharomyces cerevisiae (strain ATCC 204508 / S288c) (Baker's yeast): KRS1, Lysine--tRNA ligase, cytoplasmic (P15180); MSK1, Lysine--tRNA ligase, mitochondrial (P32048; physiological direction left-to-right; curator inference; PMID:2016746)
- Salmonella agona (strain SL483): lysS, Lysine--tRNA ligase (B5F5G4; by sequence model)
- Salmonella arizonae (strain ATCC BAA-731 / CDC346-86 / RSK2980): lysS, Lysine--tRNA ligase (A9MRI4; by sequence model)
- Salmonella choleraesuis (strain SC-B67): lysS, Lysine--tRNA ligase (Q57K76; by sequence model)
- Salmonella dublin (strain CT_02021853): lysS, Lysine--tRNA ligase (B5FUF3; by sequence model)
- Salmonella enteritidis PT4 (strain P125109): lysS, Lysine--tRNA ligase (B5QXG7; by sequence model)
- Salmonella gallinarum (strain 287/91 / NCTC 13346): lysS, Lysine--tRNA ligase (B5RE01; by sequence model)
- Salmonella heidelberg (strain SL476): lysS, Lysine--tRNA ligase (B4TGW0; by sequence model)
- Salmonella newport (strain SL254): lysS, Lysine--tRNA ligase (B4T535; by sequence model)
- Salmonella paratyphi A (strain AKU_12601): lysS, Lysine--tRNA ligase (B5BFK5; by sequence model)
- Salmonella paratyphi A (strain ATCC 9150 / SARB42): lysS, Lysine--tRNA ligase (Q5PL30; by sequence model)
- Salmonella paratyphi B (strain ATCC BAA-1250 / SPB7): lysS, Lysine--tRNA ligase (A9N3L6; by sequence model)
- Salmonella paratyphi C (strain RKS4594): lysS, Lysine--tRNA ligase (C0PY12; by sequence model)
- Salmonella schwarzengrund (strain CVM19633): lysS, Lysine--tRNA ligase (B4TUQ8; by sequence model)
- Salmonella typhi: lysS, Lysine--tRNA ligase (Q8Z3X8; by sequence model)
- Salmonella typhimurium (strain LT2 / SGSC1412 / ATCC 700720): lysS, Lysine--tRNA ligase (P28354)
- Schizosaccharomyces pombe (strain 972 / ATCC 24843) (Fission yeast): msk1, Lysine--tRNA ligase, mitochondrial (O74858); krs1, Lysine--tRNA ligase, cytoplasmic (Q9UUE6)
- Serratia proteamaculans (strain 568): lysS, Lysine--tRNA ligase (A8GIP4; by sequence model)
- Shewanella amazonensis (strain ATCC BAA-1098 / SB2B): lysS, Lysine--tRNA ligase (A1S9M3; by sequence model)
- Shewanella baltica (strain OS155 / ATCC BAA-1091): lysS, Lysine--tRNA ligase (A3D0Y5; by sequence model)
- Shewanella baltica (strain OS185): lysS, Lysine--tRNA ligase (A6WS29; by sequence model)
- Shewanella baltica (strain OS195): lysS, Lysine--tRNA ligase (A9L1I0; by sequence model)
- Shewanella denitrificans (strain OS217 / ATCC BAA-1090 / DSM 15013): lysS, Lysine--tRNA ligase (Q12JH2; by sequence model)
- Shewanella frigidimarina (strain NCIMB 400): lysS, Lysine--tRNA ligase (Q087X1; by sequence model)
- Shewanella halifaxensis (strain HAW-EB4): lysS, Lysine--tRNA ligase (B0TTP2; by sequence model)
- Shewanella loihica (strain ATCC BAA-1088 / PV-4): lysS, Lysine--tRNA ligase (A3QB36; by sequence model)
- Shewanella oneidensis (strain ATCC 700550 / JCM 31522 / CIP 106686 / LMG 19005 / NCIMB 14063 / MR-1): lysS, Lysine--tRNA ligase (Q8EI58; by sequence model)
- Shewanella pealeana (strain ATCC 700345 / ANG-SQ1): lysS, Lysine--tRNA ligase (A8H0J7; by sequence model)
- Shewanella piezotolerans (strain WP3 / JCM 13877): lysS, Lysine--tRNA ligase (B8CU98; by sequence model)
- Shewanella putrefaciens (strain CN-32 / ATCC BAA-453): lysS, Lysine--tRNA ligase (A4Y9X9; by sequence model)
- Shewanella sediminis (strain HAW-EB3): lysS, Lysine--tRNA ligase (A8FRH9; by sequence model)
- Shewanella sp. (strain ANA-3): lysS, Lysine--tRNA ligase (A0L0F1; by sequence model)
- Shewanella sp. (strain MR-4): lysS, Lysine--tRNA ligase (Q0HM10; by sequence model)
- Shewanella sp. (strain MR-7): lysS, Lysine--tRNA ligase (Q0HRS5; by sequence model)
- Shewanella sp. (strain W3-18-1): lysS, Lysine--tRNA ligase (A1RGF1; by sequence model)
- Shewanella woodyi (strain ATCC 51908 / MS32): lysS, Lysine--tRNA ligase (B1KFR7; by sequence model)
- Shigella boydii serotype 18 (strain CDC 3083-94 / BS512): lysS, Lysine--tRNA ligase (B2U0Q7; by sequence model)
- Shigella boydii serotype 4 (strain Sb227): lysS, Lysine--tRNA ligase (Q31WF2; by sequence model)
- Shigella dysenteriae serotype 1 (strain Sd197): lysS, Lysine--tRNA ligase (Q32BV3; by sequence model)
- Shigella flexneri: lysS, Lysine--tRNA ligase (Q83JU6; by sequence model)
- Shigella flexneri serotype 5b (strain 8401): lysS, Lysine--tRNA ligase (Q0T106; by sequence model)
- Shouchella clausii (strain KSM-K16) (Alkalihalobacillus clausii): lysS, Lysine--tRNA ligase (Q5WLU5; by sequence model)
- Sinorhizobium medicae (strain WSM419) (Ensifer medicae): lysS, Lysine--tRNA ligase (A6UDA0; by sequence model)
- Sodalis glossinidius (strain morsitans): lysS, Lysine--tRNA ligase (Q2NRG1; by sequence model)
- Solanum lycopersicum (Tomato) (Lycopersicon esculentum): LYSRS, Lysine--tRNA ligase (Q43776)
- Staphylococcus aureus (strain COL): lysS, Lysine--tRNA ligase (Q5HIF7; by sequence model)
- Staphylococcus aureus (strain MRSA252): lysS, Lysine--tRNA ligase (Q6GJF4; by sequence model)
- Staphylococcus aureus (strain MSSA476): lysS, Lysine--tRNA ligase (Q6GBX1; by sequence model)
- Staphylococcus aureus (strain MW2): lysS, Lysine--tRNA ligase (Q8NXZ0; by sequence model)
- Staphylococcus aureus (strain Mu3 / ATCC 700698): lysS, Lysine--tRNA ligase (A7WYS8; by sequence model)
- Staphylococcus aureus (strain Mu50 / ATCC 700699): lysS, Lysine--tRNA ligase (P67609; by sequence model)
- Staphylococcus aureus (strain N315): lysS, Lysine--tRNA ligase (P67610; by sequence model)
- Staphylococcus aureus (strain NCTC 8325 / PS 47): lysS, Lysine--tRNA ligase (Q2G0Q3; by sequence model)
- Staphylococcus aureus (strain USA300): lysS, Lysine--tRNA ligase (Q2FJC3; by sequence model)
- Staphylococcus aureus (strain bovine RF122 / ET3-1): lysS, Lysine--tRNA ligase (Q2YVW8; by sequence model)
- Staphylococcus epidermidis (strain ATCC 12228 / FDA PCI 1200): lysS, Lysine--tRNA ligase (Q8CQV5; by sequence model)
- Staphylococcus epidermidis (strain ATCC 35984 / DSM 28319 / BCRC 17069 / CCUG 31568 / BM 3577 / RP62A): lysS, Lysine--tRNA ligase (Q5HRN7; by sequence model)
- Staphylococcus haemolyticus (strain JCSC1435): lysS, Lysine--tRNA ligase (Q4L3H5; by sequence model)
- Staphylococcus saprophyticus subsp. saprophyticus (strain ATCC 15305 / DSM 20229 / NCIMB 8711 / NCTC 7292 / S-41): lysS, Lysine--tRNA ligase (Q49V26; by sequence model)
- Streptococcus agalactiae serotype III (strain NEM316): lysS, Lysine--tRNA ligase (Q8E656; by sequence model)
- Streptococcus agalactiae serotype Ia (strain ATCC 27591 / A909 / CDC SS700): lysS, Lysine--tRNA ligase (Q3K1V5; by sequence model)
- Streptococcus agalactiae serotype V (strain ATCC BAA-611 / 2603 V/R): lysS, Lysine--tRNA ligase (Q8E0I1; by sequence model)
- Streptococcus gordonii (strain Challis / ATCC 35105 / BCRC 15272 / CH1 / DL1 / V288): lysS, Lysine--tRNA ligase (A8AW92; by sequence model)
- Streptococcus mutans serotype c (strain ATCC 700610 / UA159): lysS, Lysine--tRNA ligase (Q8DUW8; by sequence model)
- Streptococcus pneumoniae (strain ATCC BAA-255 / R6): lysS, Lysine--tRNA ligase (Q8CWS5; by sequence model)
- Streptococcus pneumoniae (strain CGSP14): lysS, Lysine--tRNA ligase (B2IN95; by sequence model)
- Streptococcus pneumoniae (strain Hungary19A-6): lysS, Lysine--tRNA ligase (B1IAN6; by sequence model)
- Streptococcus pneumoniae serotype 19F (strain G54): lysS, Lysine--tRNA ligase (B5E317; by sequence model)
- Streptococcus pneumoniae serotype 2 (strain D39 / NCTC 7466): lysS, Lysine--tRNA ligase (Q04LI2; by sequence model)
- Streptococcus pneumoniae serotype 4 (strain ATCC BAA-334 / TIGR4): lysS, Lysine--tRNA ligase (Q97RS9; by sequence model)
- Streptococcus pyogenes serotype M1: lysS, Lysine--tRNA ligase (Q9A0V7; by sequence model)
- Streptococcus pyogenes serotype M18 (strain MGAS8232): lysS, Lysine--tRNA ligase (Q8P1X6; by sequence model)
- Streptococcus pyogenes serotype M3 (strain ATCC BAA-595 / MGAS315): lysS, Lysine--tRNA ligase (P0DG46; by sequence model)
- Streptococcus pyogenes serotype M3 (strain SSI-1): lysS, Lysine--tRNA ligase (P0DG47; by sequence model)
- Streptococcus pyogenes serotype M49 (strain NZ131): lysS, Lysine--tRNA ligase (B5XKG9; by sequence model)
- Streptococcus pyogenes serotype M5 (strain Manfredo): lysS, Lysine--tRNA ligase (A2RFR7; by sequence model)
- Streptococcus pyogenes serotype M6 (strain ATCC BAA-946 / MGAS10394): lysS, Lysine--tRNA ligase (Q5XD62; by sequence model)
- Streptococcus sanguinis (strain SK36): lysS, Lysine--tRNA ligase (A3CP17; by sequence model)
- Streptococcus suis (strain 05ZYH33): lysS, Lysine--tRNA ligase (A4VTP6; by sequence model)
- Streptococcus suis (strain 98HAH33): lysS, Lysine--tRNA ligase (A4VZY0; by sequence model)
- Streptococcus thermophilus (strain ATCC BAA-491 / LMD-9): lysS, Lysine--tRNA ligase (Q03LD3; by sequence model)
- Streptomyces coelicolor (strain ATCC BAA-471 / A3(2) / M145): lysS, Lysine--tRNA ligase (Q9X895)
- Sulfolobus acidocaldarius (strain ATCC 33909 / DSM 639 / JCM 8929 / NBRC 15157 / NCIMB 11770): lysS, Lysine--tRNA ligase (Q4JCI5; by sequence model)
- Synechococcus elongatus (strain ATCC 33912 / PCC 7942 / FACHB-805) (Anacystis nidulans R2): lysS, Lysine--tRNA ligase (Q31KH4; by sequence model)
- Synechococcus sp. (strain ATCC 27144 / PCC 6301 / SAUG 1402/1) (Anacystis nidulans): lysS, Lysine--tRNA ligase (Q5N1D9; by sequence model)
- Synechococcus sp. (strain CC9311): lysS, Lysine--tRNA ligase (Q0IDW9; by sequence model)
- Synechococcus sp. (strain CC9605): lysS, Lysine--tRNA ligase (Q3ANE6; by sequence model)
- Synechococcus sp. (strain CC9902): lysS, Lysine--tRNA ligase (Q3B0J9; by sequence model)
- Synechococcus sp. (strain RCC307): lysS, Lysine--tRNA ligase (A5GQ58; by sequence model)
- Synechococcus sp. (strain WH7803): lysS, Lysine--tRNA ligase (A5GI38; by sequence model)
- Synechocystis sp. (strain ATCC 27184 / PCC 6803 / Kazusa): lysS, Lysine--tRNA ligase (P73443)
- Syntrophomonas wolfei subsp. wolfei (strain DSM 2245B / Goettingen): lysS, Lysine--tRNA ligase (Q0B0N3; by sequence model)
- Teredinibacter turnerae (strain ATCC 39867 / T7901): lysS, Lysine--tRNA ligase (C5BRM0; by sequence model)
- Thermoanaerobacter pseudethanolicus (strain ATCC 33223 / 39E) (Clostridium thermohydrosulfuricum): lysS, Lysine--tRNA ligase (B0KCE4; by sequence model)
- Thermoanaerobacter sp. (strain X514): lysS, Lysine--tRNA ligase (B0K5C0; by sequence model)
- Thermococcus kodakarensis (strain ATCC BAA-918 / JCM 12380 / KOD1) (Pyrococcus kodakaraensis (strain KOD1)): lysS, Lysine--tRNA ligase (Q5JHQ3)
- Thermoplasma acidophilum (strain ATCC 25905 / DSM 1728 / JCM 9062 / NBRC 15155 / AMRC-C165): lysS, Lysine--tRNA ligase (P57677)
- Thermoplasma volcanium (strain ATCC 51530 / DSM 4299 / JCM 9571 / NBRC 15438 / GSS1): lysS, Lysine--tRNA ligase (Q979B8; by sequence model)
- Thermosipho africanus (strain TCF52B): lysS, Lysine--tRNA ligase (B7ID87; by sequence model)
- Thermosipho melanesiensis (strain DSM 12029 / CIP 104789 / BI429): lysS, Lysine--tRNA ligase (A6LMS4; by sequence model)
- Thermosynechococcus vestitus (strain NIES-2133 / IAM M-273 / BP-1): lysS, Lysine--tRNA ligase (Q8DMA9; by sequence model)
- Thermotoga maritima (strain ATCC 43589 / DSM 3109 / JCM 10099 / NBRC 100826 / MSB8): lysS, Lysine--tRNA ligase (Q9X231)
- Thermotoga petrophila (strain ATCC BAA-488 / DSM 13995 / JCM 10881 / RKU-1): lysS, Lysine--tRNA ligase (A5ILE6; by sequence model)
- Thermotoga sp. (strain RQ2): lysS, Lysine--tRNA ligase (B1LAX6; by sequence model)
- Thermus thermophilus: lysS, Lysine--tRNA ligase (P41255)
- Thermus thermophilus (strain ATCC 27634 / DSM 579 / HB8): lysS, Lysine--tRNA ligase (Q5SJG7; by sequence model)
- Thermus thermophilus (strain ATCC BAA-163 / DSM 7039 / HB27): lysS, Lysine--tRNA ligase (Q72JT9; by sequence model)
- Thioalkalivibrio sulfidiphilus (strain HL-EbGR7): lysS, Lysine--tRNA ligase (B8GRJ2; by sequence model)
- Thiobacillus denitrificans (strain ATCC 25259 / T1): lysS, Lysine--tRNA ligase (Q3SKD9; by sequence model)
- Tolumonas auensis (strain DSM 9187 / NBRC 110442 / TA 4): lysS, Lysine--tRNA ligase (C4LCP0; by sequence model)
- Treponema pallidum (strain DSM 117211 / Nichols): lysS, Lysine--tRNA ligase (O83650)
- Trichormus variabilis (strain ATCC 29413 / PCC 7937) (Anabaena variabilis): lysS, Lysine--tRNA ligase (Q3M8C8; by sequence model)
- Ureaplasma parvum serovar 3 (strain ATCC 27815 / 27 / NCTC 11736): lysS, Lysine--tRNA ligase (B1AI47; by sequence model)
- Ureaplasma parvum serovar 3 (strain ATCC 700970): lysS, Lysine--tRNA ligase (Q9PR83)
- Ureaplasma urealyticum serovar 10 (strain ATCC 33699 / Western): lysS, Lysine--tRNA ligase (B5ZAP2; by sequence model)
- Vairimorpha ceranae (strain BRL01) (Microsporidian parasite) (Nosema ceranae): NCER_100909, Probable lysine--tRNA ligase, cytoplasmic (C4V8R9)
- Variovorax paradoxus (strain S110): lysS, Lysine--tRNA ligase (C5CSG3; by sequence model)
- Vesicomyosocius okutanii subsp. Calyptogena okutanii (strain HA): lysS, Lysine--tRNA ligase (A5CWL4; by sequence model)
- Vibrio campbellii (strain ATCC BAA-1116): lysS, Lysine--tRNA ligase (A7MXL2; by sequence model)
- Vibrio cholerae serotype O1 (strain ATCC 39315 / El Tor Inaba N16961): lysS, Lysine--tRNA ligase (Q9KU60)
- Vibrio parahaemolyticus serotype O3:K6 (strain RIMD 2210633): lysS, Lysine--tRNA ligase (Q87SB1; by sequence model)
- Vibrio vulnificus (strain CMCP6): lysS, Lysine--tRNA ligase (Q8DEQ9; by sequence model)
- Vibrio vulnificus (strain YJ016): lysS, Lysine--tRNA ligase (Q7MNP6; by sequence model)
- Wigglesworthia glossinidia brevipalpis: lysS, Lysine--tRNA ligase (Q8D2B3; by sequence model)
- Wolinella succinogenes (strain ATCC 29543 / DSM 1740 / CCUG 13145 / JCM 31913 / LMG 7466 / NCTC 11488 / FDC 602W) (Vibrio succinogenes): lysS, Lysine--tRNA ligase (Q7MAR1; by sequence model)
- Xanthomonas campestris pv. campestris (strain 8004): lysS, Lysine--tRNA ligase (Q4UU84; by sequence model)
- Xanthomonas campestris pv. campestris (strain ATCC 33913 / DSM 3586 / NCPPB 528 / LMG 568 / P 25): lysS, Lysine--tRNA ligase (Q9L3G6; by sequence model)
- Xanthomonas campestris pv. campestris (strain B100): lysS, Lysine--tRNA ligase (B0RSQ8; by sequence model)
- Xanthomonas citri pv. citri (strain 306): lysS, Lysine--tRNA ligase (Q8PLC6; by sequence model)
- Xanthomonas euvesicatoria pv. vesicatoria (strain 85-10) (Xanthomonas campestris pv. vesicatoria): lysS, Lysine--tRNA ligase (Q3BUB6; by sequence model)
- Xanthomonas oryzae pv. oryzae (strain MAFF 311018): lysS, Lysine--tRNA ligase (Q2P1U6; by sequence model)
- Xanthomonas oryzae pv. oryzae (strain PXO99A): lysS, Lysine--tRNA ligase (B2SV97; by sequence model)
- Xylella fastidiosa (strain 9a5c): lysS, Lysine--tRNA ligase (Q9PEB6)
- Xylella fastidiosa (strain M12): lysS, Lysine--tRNA ligase (B0U572; by sequence model)
- Xylella fastidiosa (strain M23): lysS, Lysine--tRNA ligase (B2I848; by sequence model)
- Xylella fastidiosa (strain Temecula1 / ATCC 700964): lysS, Lysine--tRNA ligase (Q87EB3; by sequence model)
- Yersinia enterocolitica serotype O:8 / biotype 1B (strain NCTC 13174 / 8081): lysS, Lysine--tRNA ligase (A1JPL4; by sequence model)
- Yersinia pestis: lysS, Lysine--tRNA ligase (Q8ZHK5; by sequence model)
- Yersinia pestis (strain Pestoides F): lysS, Lysine--tRNA ligase (A4TIC5; by sequence model)
- Yersinia pestis bv. Antiqua (strain Angola): lysS, Lysine--tRNA ligase (A9R4M4; by sequence model)
- Yersinia pestis bv. Antiqua (strain Antiqua): lysS, Lysine--tRNA ligase (Q1CB23; by sequence model)
- Yersinia pestis bv. Antiqua (strain Nepal516): lysS, Lysine--tRNA ligase (Q1CF16; by sequence model)
- Yersinia pseudotuberculosis serotype I (strain IP32953): lysS, Lysine--tRNA ligase (Q666T3; by sequence model)
- Yersinia pseudotuberculosis serotype IB (strain PB1/+): lysS, Lysine--tRNA ligase (B2K0N6; by sequence model)
- Yersinia pseudotuberculosis serotype O:1b (strain IP 31758): lysS, Lysine--tRNA ligase (A7FF39; by sequence model)
- Yersinia pseudotuberculosis serotype O:3 (strain YPIII): lysS, Lysine--tRNA ligase (B1JPH6; by sequence model)

Literature: PMID:13792726, PMID:4284804, PMID:23159739, PMID:4310598, PMID:6315704, PMID:18029264, PMID:9278442, PMID:10966471
